Compound: dTDP-3-dehydro-6-deoxy-alpha-D-galactopyranose
KEGG compound C19960
Also called: dTDP-6-deoxy-D-xylo-hexos-3-ulose; dTDP-6-deoxy-D-xylo-hex-3-ulose; dTDP-3-keto-6-deoxygalactose

Properties:
* Formula: C16H24N2O15P2
* Exact mass: 546.0652
* Mol weight: 546.31

Reactions:
* dTDP-3-amino-3,6-dideoxy-alpha-D-galactopyranose + 2-Oxoglutarate <=> dTDP-3-dehydro-6-deoxy-alpha-D-galactopyranose + L-Glutamate (R09824, EC 2.6.1.90)
* dTDP-4-oxo-6-deoxy-D-glucose <=> dTDP-3-dehydro-6-deoxy-alpha-D-galactopyranose (R09904, EC 5.3.2.3)

Pathways:
* Polyketide sugar unit biosynthesis (map00523)
* O-Antigen nucleotide sugar biosynthesis (map00541)
* Metabolic pathways (map01100)
* Biosynthesis of secondary metabolites (map01110)
* Biosynthesis of nucleotide sugars (map01250)

Modules:
* dTDP-D-Fuc3NAc biosynthesis, Glc-1P => dTDP-D-Fuc3NAc (M01023)

Comment:
* dTDP-6-deoxy-D-xylo-hex-3-ulose is named incorrectly.

Cross-references:
* PubChem: 135626426
